Kinetic measurements of one enzymatic reaction
Bradyrhizobium diazoefficiens: ribulose-bisphosphate carboxylase (EC 4.1.1.39), cbbL (Q9ZI34), cbbS (Q9ZI33). Source: Closely related form I ribulose bisphosphate carboxylase/oxygenase molecules that possess different CO2/O2 substrate specificities (PMID 9882445).
  - forward direction; pH 7.6, 30 °C; unknown 74.8 ± 2.9, concentration(O2) 0.00122 M, Km(O2) 0.000707 M

Reaction: O2 + D-Ribulose 1,5-bisphosphate <-> 2-Phosphoglycolate + 3-Phospho-D-glycerate (SABIO-RK)